Candidate Homo sapiens genes, from OCR of the figure and alias matching: BMP2, SMAD1, SMAD5, RUNX2, FGF23, CTNNB1, MTOR
Candidate Mus musculus genes, from OCR of the figure and alias matching: Bmp2, Smad1, Smad5, Runx2, Smad2, Smad3, Fgf23, Ctnnb1, Mtor, alp

Caption: Proposed mechanism of how glycosylation of regulatory factors affects vascular calcification. Mechanism of vascular calcification involves loss of inhibitor and gain inducer. In the condition rich of phosphate and calcium, the VSMC transdifferentiates into osteoblast-like cell (top panel). Calcification inducers such as BMP2, FGF23, and ALP were recently reported to be modified by glycosylation. Even the master regulator of calcification, RUNX2, is also reported to be modified by glycosylation. The activation of an osteogenic program by RUNX2 subsequently induces formation and secretion of MVs. Secreted MVs contain enzymes that support calcification (e.g., ALP, (tissue nonspecific alkaline phosphatase (TNAP), which are potent calcification inducers). MVs serve as nidus for hydroxyapatite formation. Matrix vesicle formation is interfered by autophagy. Autophagy is considered to decrease vascular calcification. BMP2 increases calcification through inhibition of autophagy. BMP2 secretion is modified by glycosylation. Fully glycosylated proteoglycan induces VC via a BMP2-BMP2R-smad1/5/8 pathway. TGFβ-TGFβR induces calcification through smad2/3-β-catenin. This pathway inhibits autophagy, which eventually increases calcification. FGF23 secretion requires glycosylation by GALNT3. FGF23-klotho binding in VSMC activates an osteogenic program through ERK1/2. Overall, the increasing glycosylation will stabilize calcification inducers and eventually induce vascular calcification (middle and bottom panel). This figure is compiled from references [,,,,,,,,,,,,,,,]. The illustration was Created with BioRender.com.
Paper: Role of Glycosylation in Vascular Calcification. Ainun Nizar Masbuchin, et al. Int J Mol Sci. 2021 Sep;22(18):9829. PMC8469761, F1
Pathway figure: Glycosylation in Vascular Calcification
